Coenzyme A Biosynthesis

A scenario is the conversion of a defined substrate into a defined product. Each reaction list is pooled over the scenarios named above it and their alternative paths, so a single conversion may use only some of its reactions.

Scenarios: Aspartate and Oxoisovalerate to Pantothenate; Pantetheine to CoA; Pantothenate to CoA (2 paths)
  L-Aspartate + H+ => CO2 + beta-Alanine (EC 4.1.1.11, 4.1.1.15)
  ATP + beta-Alanine + Pantoate <=> PPi + AMP + H+ + PAN (EC 6.3.2.1)
  ATP + PAN <=> ADP + H+ + 4-phosphopantothenate (EC 2.7.1.33)
  CTP + L-Cysteine + 4-phosphopantothenate => PPi + CMP + H+ + (R)-4'-Phosphopantothenoyl-L-cysteine (EC 6.3.2.5)
  H+ + (R)-4'-Phosphopantothenoyl-L-cysteine => CO2 + Phosphopantetheine (EC 4.1.1.36)
  ATP + H+ + Phosphopantetheine <=> PPi + Dephospho-CoA (EC 2.7.7.3)
  ATP + Dephospho-CoA <=> ADP + CoA + H+ (EC 2.7.1.24)
  H2O + 3-Methyl-2-oxobutanoate + 5-10-Methylenetetrahydrofolate <=> Tetrahydrofolate + 2-Dehydropantoate (EC 2.1.2.11)
  NADP + Pantoate <=> NADPH + H+ + 2-Dehydropantoate (EC 1.1.1.169)
  ATP + Pantetheine <=> ADP + H+ + Phosphopantetheine (EC 2.7.1.33, 2.7.1.34)
  ATP + L-Cysteine + 4-phosphopantothenate => PPi + AMP + H+ + (R)-4'-Phosphopantothenoyl-L-cysteine (EC 6.3.2.5, 6.3.2.51)